OptFlux repository model iLC915: Purine metabolism
Organism: Komagataella phaffii GS115
71 reactions and 84 genes.

1. ATP diphosphate-lyase (cyclizing; 3',5'-cyclic-AMP-forming) (r969)
   ATP_C10H16N5O13P3 <-> 3',5'-Cyclic AMP_C10H12N5O6P + Diphosphate_P2H4O7  (cytoplasm)
   Genes: PAS_chr1-4_0566 or PAS_chr4_0356

2. ATP:polynucleotide adenylyltransferase; (r639)
   ATP_C10H16N5O13P3 <-> Diphosphate_P2H4O7 + RNA  (cytoplasm)
   Genes: ((((((((((((((((((((((((((PAS_chr3_0942 and PAS_chr1-1_0259) and PAS_chr3_0568) and PAS_chr3_0651) and PAS_chr3_0574) and PAS_chr2-2_0431) and PAS_chr2-2_0387) and PAS_chr2-1_0125) and PAS_chr2-1_0554) and PAS_chr4_0826) and PAS_chr1-4_0324) and PAS_chr4_0925) and PAS_chr4_0697) and PAS_chr4_0302) and PAS_chr4_0239) and PAS_chr1-4_0645) and PAS_chr4_0735) or PAS_chr1-4_0359) or PAS_chr2-1_0223) or PAS_chr2-2_0434) or PAS_chr2-2_0309) or PAS_chr2-2_0104) or PAS_chr3_0157) or PAS_chr3_0244) or PAS_chr3_0244) or PAS_chr3_0707) or PAS_chr4_0344) or PAS_chr4_0906

3. Deoxyguanosine 5'-triphosphate:DNA deoxynucleotidyltransferase (r651)
   dGTP_C10H16N5O13P3 <-> Diphosphate_P2H4O7 + DNA  (cytoplasm)
   Genes: (((((((((((PAS_chr3_0765 and PAS_chr3_0703) and PAS_chr2-1_0868) and PAS_chr2-1_0163) and PAS_chr2-1_0100) and PAS_chr2-1_0697) and PAS_chr2-2_0349) and PAS_chr1-4_0703) and PAS_chr4_0229) and PAS_chr1-3_0083) or PAS_chr2-1_0395) or PAS_chr2-1_0500) or PAS_chr4_0323

4. GTP:RNA guanylyltransferase (DNA-directed); (r640)
   GTP_C10H16N5O14P3 <-> Diphosphate_P2H4O7 + RNA  (cytoplasm)
   Genes: ((((((((((((((((((((((PAS_chr3_0942 and PAS_chr1-1_0259) and PAS_chr3_0568) and PAS_chr3_0651) and PAS_chr3_0574) and PAS_chr2-2_0431) and PAS_chr2-2_0387) and PAS_chr2-1_0125) and PAS_chr2-1_0554) and PAS_chr4_0826) and PAS_chr1-4_0324) and PAS_chr4_0925) and PAS_chr4_0697) and PAS_chr4_0302) and PAS_chr4_0239) and PAS_chr1-4_0645) and PAS_chr4_0735) or PAS_chr1-4_0359) or PAS_chr2-1_0223) or PAS_chr2-2_0309) or PAS_chr3_0157) or PAS_chr3_0707) or PAS_chr4_0344) or PAS_chr4_0906

5. Deoxyadenosine 5'-triphosphate:DNA deoxynucleotidyltransferase (r649)
   dATP_C10H16N5O12P3 <-> Diphosphate_P2H4O7 + DNA  (cytoplasm)
   Genes: (((((((((((PAS_chr3_0765 and PAS_chr3_0703) and PAS_chr2-1_0868) and PAS_chr2-1_0163) and PAS_chr2-1_0100) and PAS_chr2-1_0697) and PAS_chr2-2_0349) and PAS_chr1-4_0703) and PAS_chr4_0229) and PAS_chr1-3_0083) or PAS_chr2-1_0395) or PAS_chr2-1_0500) or PAS_chr4_0323

6. GMP:diphosphate 5-phospho-alpha-D-ribosyltransferase (r483)
   Guanine_C5H5N5O + 5-Phospho-alpha-D-ribose 1-diphosphate_C5H13O14P3 <-> Diphosphate_P2H4O7 + GMP_C10H14N5O8P  (cytoplasm)
   Genes: PAS_chr3_1138

7. AMP:diphosphate phospho-D-ribosyltransferase (r482)
   Adenine_C5H5N5 + 5-Phospho-alpha-D-ribose 1-diphosphate_C5H13O14P3 <-> Diphosphate_P2H4O7 + AMP_C10H14N5O7P  (cytoplasm)
   Genes: PAS_chr3_1138

8. N6-(1,2-dicarboxyethyl)AMP AMP-lyase (fumarate-forming) (r962)
   N6-(1,2-Dicarboxyethyl)-AMP_C14H18N5O11P <-> AMP_C10H14N5O7P + Fumarate_C4H4O4  (cytoplasm)
   Genes: PAS_chr2-2_0329

9. 1-(5'-Phosphoribosyl)-5-amino-4-(N-succinocarboxamide)-imidazole (r963)
   1-(5'-Phosphoribosyl)-5-amino-4-(N-succinocarboxamide)-imidazole_C13H19N4O12P <-> 1-(5'-Phosphoribosyl)-5-amino-4-imidazolecarboxamide_C9H15N4O8P + Fumarate_C4H4O4  (cytoplasm)
   Genes: PAS_chr2-2_0329

10. 10-Formyltetrahydrofolate:5'-phosphoribosyl-5-amino-4- (r312)
   1-(5'-Phosphoribosyl)-5-amino-4-imidazolecarboxamide_C9H15N4O8P + 10-Formyltetrahydrofolate_C20H23N7O7 -> Tetrahydrofolate_C19H23N7O6 + 1-(5'-Phosphoribosyl)-5-formamido-4-imidazolecarboxamide_C10H15N4O9P  (cytoplasm)
   Genes: PAS_chr2-1_0660

11. IMP 1,2-hydrolase (decyclizing) (r311)
   H2O_H2O + IMP_C10H13N4O8P <-> 1-(5'-Phosphoribosyl)-5-formamido-4-imidazolecarboxamide_C10H15N4O9P  (cytoplasm)
   Genes: PAS_chr2-1_0660

12. AMP aminohydrolase (r816)
   H2O_H2O + AMP_C10H14N5O7P -> IMP_C10H13N4O8P + NH3_NH3  (cytoplasm)
   Genes: PAS_c121_0009

13. (S)-ureidoglycolate amidohydrolase (decarboxylating) (r802)
   H2O_H2O + (-)-Ureidoglycolate_C3H6N2O4 <-> Glyoxylate_C2H2O3 + 2 NH3_NH3 + CO2_CO2  (cytoplasm)
   Genes: PAS_chr2-1_0292

14. 1-(5-Phospho-D-ribosyl)-5-amino-4-imidazolecarboxylate carboxy-lyase (r854)
   1-(5-Phospho-D-ribosyl)-5-amino-4-imidazolecarboxylate_C9H14N3O9P <-> CO2_CO2 + Aminoimidazole ribotide_C8H14N3O7P  (cytoplasm)
   Genes: PAS_chr3_0085

15. Spontaneous (r1332)
   5-Hydroxy-2-oxo-4-ureido-2,5-dihydro-1H-imidazole-5-carboxylate_C5H6N4O5 + H+_H <-> (R)(-)-Allantoin_C4H6N4O3 + CO2_CO2  (cytoplasm)

16. S)(+)-Allantoin racemase (r976)
   (S)(+)-Allantoin_C4H6N4O3 <-> (R)(-)-Allantoin_C4H6N4O3  (cytoplasm)

17. Inosine 5'-monophosphate phosphohydrolase (r723)
   H2O_H2O + IMP_C10H13N4O8P -> Orthophosphate_H3PO4 + Inosine_C10H12N4O5  (cytoplasm)

18. inosine:phosphate alpha-D-ribosyltransferase (r469)
   Orthophosphate_H3PO4 + Inosine_C10H12N4O5 <-> alpha-D-Ribose 1-phosphate_C5H11O8P + Hypoxanthine_C5H4N4O  (cytoplasm)
   Genes: PAS_chr1-1_0132

19. Adenosine:phosphate alpha-D-ribosyltransferase (r468)
   Orthophosphate_H3PO4 + Adenosine_C10H13N5O4 <-> Adenine_C5H5N5 + alpha-D-Ribose 1-phosphate_C5H11O8P  (cytoplasm)
   Genes: PAS_chr1-1_0132

20. guanosine:orthophosphate ribosyltransferase (r471)
   Guanosine_C10H13N5O5 + Orthophosphate_H3PO4 <-> Guanine_C5H5N5O + alpha-D-Ribose 1-phosphate_C5H11O8P  (cytoplasm)
   Genes: PAS_chr1-1_0132

21. Guanine aminohydrolase (r813)
   Guanine_C5H5N5O + H2O_H2O -> Xanthine_C5H4N4O2 + NH3_NH3  (cytoplasm)
   Genes: PAS_chr1-4_0524

22. xanthine:NAD+ oxidoreductase (r137)
   Xanthine_C5H4N4O2 + NAD+_C21H28N7O14P2 + H2O_H2O -> NADH_C21H29N7O14P2 + Urate_C5H4N4O3 + H+_H  (cytoplasm)
   Genes: PAS_chr2-2_0112

23. Urate:oxygen oxidoreductase (r272)
   H2O_H2O + Oxygen_O2 + Urate_C5H4N4O3 -> H2O2_H2O2 + 5-Hydroxyisourate_C5H4N4O4  (cytoplasm)
   Genes: PAS_chr2-2_0279

24. 5-hydroxyisourate amidohydrolase (r796)
   H2O_H2O + 5-Hydroxyisourate_C5H4N4O4 -> 5-Hydroxy-2-oxo-4-ureido-2,5-dihydro-1H-imidazole-5-carboxylate_C5H6N4O5  (cytoplasm)
   Genes: PAS_chr1-4_0329

25. Deoxyguanosine:orthophosphate ribosyltransferase (r470)
   Orthophosphate_H3PO4 + Deoxyguanosine_C10H13N5O4 <-> 2-Deoxy-D-ribose 1-phosphate_C5H11O7P + Guanine_C5H5N5O  (cytoplasm)
   Genes: PAS_chr1-1_0132

26. Deoxyadenosine:orthophosphate ribosyltransferase (r472)
   Orthophosphate_H3PO4 + Deoxyadenosine_C10H13N5O3 <-> 2-Deoxy-D-ribose 1-phosphate_C5H11O7P + Adenine_C5H5N5  (cytoplasm)
   Genes: PAS_chr1-1_0132

27. Deoxyinosine:orthophosphate ribosyltransferase (r473)
   Orthophosphate_H3PO4 + Deoxyinosine_C10H12N4O4 <-> 2-Deoxy-D-ribose 1-phosphate_C5H11O7P + Hypoxanthine_C5H4N4O  (cytoplasm)
   Genes: PAS_chr1-1_0132

28. Hypoxanthine:oxygen oxidoreductase (r138)
   H2O_H2O + Oxygen_O2 + Hypoxanthine_C5H4N4O -> Xanthine_C5H4N4O2 + H2O2_H2O2  (cytoplasm)
   Genes: PAS_chr2-2_0112

29. hypoxanthine:NAD+ oxidoreductase (r136)
   NAD+_C21H28N7O14P2 + H2O_H2O + Hypoxanthine_C5H4N4O -> Xanthine_C5H4N4O2 + NADH_C21H29N7O14P2 + H+_H  (cytoplasm)
   Genes: PAS_chr2-2_0112

30. IMP:diphosphate phospho-D-ribosyltransferase (r484)
   5-Phospho-alpha-D-ribose 1-diphosphate_C5H13O14P3 + Hypoxanthine_C5H4N4O -> Diphosphate_P2H4O7 + IMP_C10H13N4O8P  (cytoplasm)
   Genes: PAS_chr2-1_0681 or PAS_chr3_0887

31. IMP:L-aspartate ligase (GDP-forming) (r1064)
   IMP_C10H13N4O8P + GTP_C10H16N5O14P3 + L-Aspartate_C4H7NO4 -> Orthophosphate_H3PO4 + GDP_C10H15N5O11P2 + N6-(1,2-Dicarboxyethyl)-AMP_C14H18N5O11P  (cytoplasm)
   Genes: PAS_chr4_0613

32. 2'-Deoxyguanosine 5'-diphosphate:oxidized-thioredoxin (r141)
   GDP_C10H15N5O11P2 + Thioredoxin_C10H14N4O4S2R4 -> H2O_H2O + Thioredoxin disulfide_C10H12N4O4S2R4 + dGDP_C10H15N5O10P2  (cytoplasm)
   Genes: (PAS_chr1-1_0282 and PAS_chr4_0197) or PAS_chr2-1_0209

33. ATP:dGMP phosphotransferase (r621)
   dGMP_C10H14N5O7P + ATP_C10H16N5O13P3 <-> ADP_C10H15N5O10P2 + dGDP_C10H15N5O10P2  (cytoplasm)
   Genes: PAS_chr2-2_0219

34. 2'-Deoxyadenosine 5'-diphosphate:oxidized-thioredoxin (r140)
   ADP_C10H15N5O10P2 + Thioredoxin_C10H14N4O4S2R4 -> H2O_H2O + Thioredoxin disulfide_C10H12N4O4S2R4 + dADP_C10H15N5O9P2  (cytoplasm)
   Genes: (PAS_chr1-1_0282 and PAS_chr4_0197) or PAS_chr2-1_0209

35. ATP:dADP phosphotransferase (r612)
   dADP_C10H15N5O9P2 + ATP_C10H16N5O13P3 <-> ADP_C10H15N5O10P2 + dATP_C10H16N5O12P3  (cytoplasm)
   Genes: PAS_chr2-2_0059

36. 1-(5-Phosphoribosyl)-5-amino-4-carboxyimidazole:L-aspartate ligase (r1057)
   L-Aspartate_C4H7NO4 + 1-(5-Phospho-D-ribosyl)-5-amino-4-imidazolecarboxylate_C9H14N3O9P + ATP_C10H16N5O13P3 <-> ADP_C10H15N5O10P2 + Orthophosphate_H3PO4 + 1-(5'-Phosphoribosyl)-5-amino-4-(N-succinocarboxamide)-imidazole_C13H19N4O12P  (cytoplasm)
   Genes: PAS_chr1-4_0450

37. ADP:ATP adenylyltransferase (r638)
   ADP_C10H15N5O10P2 + ATP_C10H16N5O13P3 -> Orthophosphate_H3PO4 + P1,P4-Bis(5'-adenosyl) tetraphosphate_C20H28N10O19P4  (cytoplasm)
   Genes: PAS_chr1-1_0323

38. P1,P4-bis(5'-adenosyl)-tetraphosphate nucleotidebisphosphohydrolase (r832)
   H2O_H2O + P1,P4-Bis(5'-adenosyl) tetraphosphate_C20H28N10O19P4 -> 2 ADP_C10H15N5O10P2  (cytoplasm)
   Genes: PAS_chr2-1_0146

39. ATP:GMP phosphotransferase (r620)
   GMP_C10H14N5O8P + ATP_C10H16N5O13P3 <-> ADP_C10H15N5O10P2 + GDP_C10H15N5O11P2  (cytoplasm)
   Genes: PAS_chr2-2_0219

40. ATP:GDP phosphotransferase (r611)
   GDP_C10H15N5O11P2 + ATP_C10H16N5O13P3 <-> ADP_C10H15N5O10P2 + GTP_C10H16N5O14P3  (cytoplasm)
   Genes: PAS_chr2-2_0059 or PAS_chr2-1_0769

41. ATP:dGDP phosphotransferase (r613)
   dGDP_C10H15N5O10P2 + ATP_C10H16N5O13P3 <-> ADP_C10H15N5O10P2 + dGTP_C10H16N5O13P3  (cytoplasm)
   Genes: PAS_chr2-2_0059 or PAS_chr2-1_0769

42. ATP:dAMP phosphotransferase (r608)
   dAMP_C10H14N5O6P + ATP_C10H16N5O13P3 <-> ADP_C10H15N5O10P2 + dADP_C10H15N5O9P2  (cytoplasm)
   Genes: PAS_chr3_0257

43. ATP:adenosine 5'-phosphotransferase (r563)
   Adenosine_C10H13N5O4 + ATP_C10H16N5O13P3 <-> ADP_C10H15N5O10P2 + AMP_C10H14N5O7P  (cytoplasm)
   Genes: PAS_chr2-2_0162

44. 2'-Deoxyguanosine 5'-triphosphate diphosphohydrolase (r828)
   H2O_H2O + dGTP_C10H16N5O13P3 -> Diphosphate_P2H4O7 + dGMP_C10H14N5O7P  (cytoplasm)
   Genes: PAS_chr3_1255

45. 2'-Deoxyguanosine 5'-monophosphate phosphohydrolase (r725)
   H2O_H2O + dGMP_C10H14N5O7P <-> Orthophosphate_H3PO4 + Deoxyguanosine_C10H13N5O4  (cytoplasm)

46. GTP diphosphate-lyase (cyclizing; 3',5'-cyclic-GMP-forming) (r970)
   GTP_C10H16N5O14P3 -> 3',5'-Cyclic GMP_C10H12N5O7P + Diphosphate_P2H4O7  (cytoplasm)
   Genes: PAS_chr4_0356

47. Guanosine 3',5'-cyclic phosphate 5'-nucleotidohydrolase (r741)
   3',5'-Cyclic GMP_C10H12N5O7P + H2O_H2O -> GMP_C10H14N5O8P  (cytoplasm)

48. Guanosine 5'-monophosphate phosphohydrolase (r724)
   H2O_H2O + GMP_C10H14N5O8P -> Guanosine_C10H13N5O5 + Orthophosphate_H3PO4  (cytoplasm)

49. GTP phosphohydrolase (r844)
   H2O_H2O + GTP_C10H16N5O14P3 -> Orthophosphate_H3PO4 + GDP_C10H15N5O11P2  (cytoplasm)
   Genes: PAS_chr1-4_0015

50. GDP phosphohydrolase (r835)
   H2O_H2O + GDP_C10H15N5O11P2 -> GMP_C10H14N5O8P + Orthophosphate_H3PO4  (cytoplasm)
   Genes: PAS_chr1-1_0063 or PAS_chr2-2_0017

51. GTP diphosphohydrolase (diphosphate-forming); (r827)
   H2O_H2O + GTP_C10H16N5O14P3 -> Diphosphate_P2H4O7 + GMP_C10H14N5O8P  (cytoplasm)
   Genes: PAS_chr3_1255

52. 2'-Deoxyadenosine 5'-monophosphate phosphohydrolase (r726)
   H2O_H2O + dAMP_C10H14N5O6P -> Orthophosphate_H3PO4 + Deoxyadenosine_C10H13N5O3  (cytoplasm)

53. Deoxyadenosine aminohydrolase (r814)
   Deoxyadenosine_C10H13N5O3 -> NH3_NH3 + Deoxyinosine_C10H12N4O4  (cytoplasm)

54. (S)(+)-Allantoin amidohydrolase (r798)
   H2O_H2O + (S)(+)-Allantoin_C4H6N4O3 <-> Allantoate_C4H8N4O4  (cytoplasm)
   Genes: PAS_chr1-3_0023

55. Allantoate amidinohydrolase (r803)
   H2O_H2O + Allantoate_C4H8N4O4 -> (-)-Ureidoglycolate_C3H6N2O4 + Urea_CH4N2O  (cytoplasm)
   Genes: PAS_chr2-1_0749

56. 5'-Phosphoribosylformylglycinamide:L-glutamine amido-ligase (r1071)
   H2O_H2O + 5'-Phosphoribosyl-N-formylglycinamide_C8H15N2O9P + L-Glutamine_C5H10N2O3 + ATP_C10H16N5O13P3 -> ADP_C10H15N5O10P2 + Orthophosphate_H3PO4 + L-Glutamate_C5H9NO4 + 2-(Formamido)-N1-(5'-phosphoribosyl)acetamidine_C8H16N3O8P  (cytoplasm)
   Genes: PAS_chr1-4_0551

57. 2-(Formamido)-N1-(5-phosphoribosyl)acetamidine cyclo-ligase (r1058)
   2-(Formamido)-N1-(5'-phosphoribosyl)acetamidine_C8H16N3O8P + ATP_C10H16N5O13P3 -> ADP_C10H15N5O10P2 + Orthophosphate_H3PO4 + Aminoimidazole ribotide_C8H14N3O7P  (cytoplasm)
   Genes: PAS_chr2-1_0121 or PAS_chr3_0770

58. Xanthosine-5'-phosphate:L-glutamine amido-ligase (AMP-forming) (r1070)
   H2O_H2O + Xanthosine 5'-phosphate_C10H13N4O9P + L-Glutamine_C5H10N2O3 + ATP_C10H16N5O13P3 -> Diphosphate_P2H4O7 + GMP_C10H14N5O8P + L-Glutamate_C5H9NO4 + AMP_C10H14N5O7P  (cytoplasm)
   Genes: PAS_chr1-3_0191

59. adenosine 3',5'-phosphate 5'-nucleotidohydrolase (r742)
   3',5'-Cyclic AMP_C10H12N5O6P + H2O_H2O -> AMP_C10H14N5O7P  (cytoplasm)
   Genes: PAS_FragB_0008 or PAS_chr1-4_0566

60. IMP:NAD+ oxidoreductase (r35)
   NAD+_C21H28N7O14P2 + H2O_H2O + IMP_C10H13N4O8P -> NADH_C21H29N7O14P2 + Xanthosine 5'-phosphate_C10H13N4O9P + H+_H  (cytoplasm)

61. ADP-ribose ribophosphohydrolase (r826)
   ADP-ribose_C15H23N5O14P2 + H2O_H2O -> D-Ribose 5-phosphate_C5H11O8P + AMP_C10H14N5O7P  (cytoplasm)
   Genes: PAS_chr2-1_0760

62. 3'-phosphoadenylyl-sulfate sulfohydrolase; (r839)
   H2O_H2O + 3'-Phosphoadenylyl sulfate_C10H15N5O13P2S -> Adenosine 3',5'-bisphosphate_C10H15N5O10P2 + Sulfate_H2SO4  (cytoplasm)

63. 5-Phospho-D-ribosylamine:glycine ligase (ADP-forming) (r1061)
   5-Phosphoribosylamine_C5H12NO7P + Glycine_C2H5NO2 + ATP_C10H16N5O13P3 -> 5'-Phosphoribosylglycinamide_C7H15N2O8P + ADP_C10H15N5O10P2 + Orthophosphate_H3PO4  (cytoplasm)

64. 10-Formyltetrahydrofolate:5'-phosphoribosylglycinamide (r310)
   5'-Phosphoribosylglycinamide_C7H15N2O8P + 10-Formyltetrahydrofolate_C20H23N7O7 -> Tetrahydrofolate_C19H23N7O6 + 5'-Phosphoribosyl-N-formylglycinamide_C8H15N2O9P  (cytoplasm)

65. Deoxyguanosine 5'-triphosphate:DNA deoxynucleotidyltransferase (r652)
   dGTP_C10H16N5O13P3 <-> DNA + Diphosphate_P2H4O7  (mitochondria)

66. Deoxyadenosine 5'-triphosphate:DNA deoxynucleotidyltransferase (r650)
   dATP_C10H16N5O12P3 <-> DNA + Diphosphate_P2H4O7  (mitochondria)

67. GTP:RNA guanylyltransferase (DNA-directed); (r641)
   ATP_C10H16N5O13P3 <-> Diphosphate_P2H4O7 + RNA  (mitochondria)
   Genes: (((((((PAS_chr1-4_0022 or PAS_chr1-4_0359) or PAS_chr2-2_0309) or PAS_chr2-2_0104) or PAS_chr3_0157) or PAS_chr3_0244) or PAS_chr3_0707) or PAS_chr4_0344) or PAS_chr4_0906

68. GTP:RNA guanylyltransferase (DNA-directed); (r642)
   GTP_C10H16N5O14P3 <-> Diphosphate_P2H4O7 + RNA  (mitochondria)
   Genes: (((((((PAS_chr1-4_0022 or PAS_chr1-4_0359) or PAS_chr2-2_0309) or PAS_chr2-2_0104) or PAS_chr3_0157) or PAS_chr3_0244) or PAS_chr3_0707) or PAS_chr4_0344) or PAS_chr4_0906

69. ATP:AMP phosphotransferase (r607)
   ATP_C10H16N5O13P3 + AMP_C10H14N5O7P <-> 2 ADP_C10H15N5O10P2  (mitochondria)
   Genes: PAS_chr2-1_0111

70. GTP phosphohydrolase (r834)
   H2O_H2O + GTP_C10H16N5O14P3 -> Orthophosphate_H3PO4 + GDP_C10H15N5O11P2  (vacuole)
   Genes: PAS_chr1-4_0644 or PAS_chr4_0219

71. ATP:adenylylsulfate 3'-phosphotransferase (r567)
   Adenylyl sulfate_C10H14N5O10PS + ATP_C10H16N5O13P3 -> ADP_C10H15N5O10P2 + 3'-Phosphoadenylyl sulfate_C10H15N5O13P2S  (cytoplasm)
   Genes: PAS_chr3_0667

Genes: PAS_chr1-1_0282, PAS_chr4_0197, PAS_chr2-1_0209, PAS_chr1-4_0566, PAS_chr4_0356, PAS_chr2-2_0112, PAS_chr2-2_0329, PAS_chr1-3_0023, PAS_chr1-4_0329, PAS_chr1-4_0450, PAS_chr2-1_0121, PAS_chr3_0770, PAS_chr1-4_0551, PAS_chr1-3_0191, PAS_chr4_0613, PAS_FragB_0008, PAS_chr3_0942, PAS_chr1-1_0259, PAS_chr3_0568, PAS_chr3_0651, PAS_chr3_0574, PAS_chr2-2_0431, PAS_chr2-2_0387, PAS_chr2-1_0125, PAS_chr2-1_0554, PAS_chr4_0826, PAS_chr1-4_0324, PAS_chr4_0925, PAS_chr4_0697, PAS_chr4_0302, PAS_chr4_0239, PAS_chr1-4_0645, PAS_chr4_0735, PAS_chr1-4_0359, PAS_chr2-1_0223, PAS_chr2-2_0434, PAS_chr2-2_0309, PAS_chr2-2_0104, PAS_chr3_0157, PAS_chr3_0244, PAS_chr3_0707, PAS_chr4_0344, PAS_chr4_0906, PAS_chr1-1_0323, PAS_chr2-2_0219, PAS_chr3_0765, PAS_chr3_0703, PAS_chr2-1_0868, PAS_chr2-1_0163, PAS_chr2-1_0100, PAS_chr2-1_0697, PAS_chr2-2_0349, PAS_chr1-4_0703, PAS_chr4_0229, PAS_chr1-3_0083, PAS_chr2-1_0395, PAS_chr2-1_0500, PAS_chr4_0323, PAS_chr1-4_0022, PAS_chr2-2_0059, PAS_chr2-1_0769, PAS_chr2-1_0111, PAS_chr3_0257, PAS_chr1-4_0015, PAS_chr3_0085, PAS_chr3_1255, PAS_chr2-1_0760, PAS_chr2-1_0146, PAS_chr1-1_0063, PAS_chr2-2_0017, PAS_chr1-4_0644, PAS_chr4_0219, PAS_chr2-1_0292, PAS_chr2-1_0749, PAS_chr1-4_0524, PAS_c121_0009, PAS_chr3_1138, PAS_chr2-1_0681, PAS_chr3_0887, PAS_chr1-1_0132, PAS_chr2-2_0279, PAS_chr2-2_0162, PAS_chr3_0667, PAS_chr2-1_0660